LONP1: innate immunity interactions
Curated in InnateDB. Organism: Homo sapiens.

ADRB2 interacts with LONP1 (physical association). coimmunoprecipitation, epithelial cell, embryonic kidney cell line, PMID 23798571; affinity chromatography technology, PMID 23798571
LONP1 interacts with EGR1 (physical association; LONP1 dna). chromatin immunoprecipitation assay, prostate cancer cell line, PMID 19032775
MAVS interacts with LONP1 (physical association). anti tag coimmunoprecipitation, epithelial cell, hepatoma cell line, PMID 25734423